Candidate Homo sapiens genes, from OCR of the figure and alias matching: GHSR, MC2R, GCGR, MLNR, TRHR, GHRHR, FSHR, LPA, SCTR, TRPV1, LTB4R, CDA, OXTR, GHR, LEP, LEPR, TACR2, PRLR, INS, INSR, IRS1, MAFA, EGF, CBL, AR, SRC, CRK, BTC, JUN, HBEGF, MYC, GRB2, SHE, NRG1, NRG2, MTOR, BAD, NRG3

Caption: Modulations of adaptable responsive genes in acclimation. Diagrams represent the target genes’ regulation in the significantly enriched KEGG pathways: neuroactive ligand-receptor interaction (a), type II diabetes mellitus (b), and the ErbB signaling pathway (c)
Paper: Identification of the acclimation genes in transcriptomic responses to heat stress of White Pekin duck. Jun-Mo Kim, et al. Cell Stress Chaperones. 2017 Nov;22(6):787-797. PMC5655367, F4
Pathway figure: Modulations of adaptable responsive genes in acclimation
